Pathway figure: Unbreak My Heart: Targeting Mitochondrial Autophagy in Diabetic Cardiomyopathy
Paper: Unbreak My Heart: Targeting Mitochondrial Autophagy in Diabetic Cardiomyopathy. Dieter A. Kubli, et al. Antioxid Redox Signal. 2015 Jun 10;22(17):1527-1544. PMC4449713, F4
Possible Homo sapiens genes, matched automatically to the figure's text: RHEB, TSC2, TSC1, AKT1, AKT2, ULK1, ULK2

Caption: Autophagy is regulated by upstream insulin signaling and energy-sensing pathways. Insulin receptor activation activates the PI3K/PDK/AKT pathway, which inhibits autophagy by multiple mechanisms. AKT-mediated phosphorylation of FOXO transcription factors prevents their translocation to the nucleus, thereby suppressing transcription of autophagy-related genes. AKT activation also leads to activation of the mTORC1 complex, which inhibits autophagy by blocking activation of ULK1/2 and BECLIN1. BCL-2 participates in inhibiting BECLIN1 activity by directly binding BECLIN1. Disruption of insulin signaling by polyol pathway products could interfere with insulin receptor signaling, resulting in aberrant autophagy activation. To see this illustration in color, the reader is referred to the web version of this article at www.liebertpub.com/ars
